microRNA: mmu-miR-5123
Species: Mus musculus
Database: miRTarBase
Content: experimentally tested microRNA to target interactions; genes are those of the organism named

Weak evidence from HITS-CLIP, PMID 21258322 (11):
- Adam11 (a disintegrin and metallopeptidase domain 11)
- Azi2 (5-azacytidine induced gene 2)
- Bckdk (branched chain ketoacid dehydrogenase kinase)
- Camsap1 (calmodulin regulated spectrin-associated protein 1)
- Ccdc157 (coiled-coil domain containing 157)
- Lsm6 (LSM6 homolog, U6 small nuclear RNA and mRNA degradation associated)
- Pbxip1 (pre B cell leukemia transcription factor interacting protein 1)
- Prr23a3 (proline rich 23A, member 3)
- Rpl23 (ribosomal protein L23)
- Sema6d (sema domain, transmembrane domain (TM), and cytoplasmic domain, (semaphorin) 6D)
- Ttll1 (tubulin tyrosine ligase-like 1)

Weak evidence from HITS-CLIP, PMID 23142080 (5):
- Acsm2 (acyl-CoA synthetase medium-chain family member 2)
- Dgkg (diacylglycerol kinase, gamma)
- Kif21b (kinesin family member 21B)
- Rpp14 (ribonuclease P 14 subunit)
- Ubxn2b (UBX domain protein 2B)

Weak evidence from HITS-CLIP, PMID 23597149 (1):
Mup11

Weak evidence from HITS-CLIP, PMID 25083871 (9):
Mrpl57, Oacyl, Kcnj1, Erich5, Lcorl, Tram1, Pgm5, Tspan13, Cpd
